kctd15b (ZFIN:ZDB-GENE-040801-34)
Organism: Danio rerio
Type: Gene Ontology causal activity model

Annotated activities:
- kctd15b acts causally upstream of or within brain development [PMID 29216270]
- kctd15b acts causally upstream of or within pharyngeal system development [PMID 20685732]
- kctd15b acts causally upstream of or within neural crest cell differentiation [PMID 29216270]